Organism: Dendrobium crumenatum (Tropical pigeon orchid)

Sub-pathway: (S)-malate from isocitrate
Step 1 of 2: Isocitrate lyase, gene ICL, UniProt Q9SE26, EC 4.1.3.1
  D-threo-isocitrate = glyoxylate + succinate [RHEA:13245]
  Cofactors: Mg(2+)
  Location: Glyoxysome
  Evidence for the pathway: by similarity

Pathway: glyoxylate cycle (carbohydrate metabolism) in Dendrobium crumenatum (Tropical pigeon orchid).
